SynGO synapse annotation of CACNA1B
GO-CAM causal activity model. Organism: Gallus gallus.
Rationale: Fig 1, 2. Used atomic force microscopy (AFM) on the calyx-type nerve terminal of the chick ciliary ganglion to localize single calcium channels. Calcium channels were tagged using a biotylinated form of the Cav2.2 specific venom peptide omega-conotoxin GVIA (b-omega-CTx). The labelled channels were visualized using avidin-coated 30nm gold particles. Controls used: untreated, b-omega-CTx treated without gold, and preblocking with untagged omega-CTx. Nerve terminals were identified in vitro from structural clues together with staining using the vital dye 4-Di-2-Asp The location of the terminals was noted by their relation to an electron microscopy grid attached to the underside of the coverslip. A sketch was also made of the terminal and the surrounding cells and cell debris so that the calyx could be re-identified under the AFM. 30/6/2017 Pim - Based on the known transmembrane topology of the protein, the "integral component of ... membrane" term was chosen.. Experimental description: Chick embryo ciliary ganglia (15-day-old) were dissociated and incubated with enzymes for 150 min to increase the yield of isolated calyces. The preparation was plated on a poly-L-lysine-coated coverslip and incubated at 37°C in minimal essential medium (MEM) to allow the dissociated cells to attach.

Annotated activities:
1. activity of CACNA1B [PMID 7993621]
   occurs in: presynaptic membrane (part of calyx of Held) [PMID 7993621]

Gene products: CACNA1B